Ligand: Slc17a8+Gls
Organism: Mus musculus

Receptors in cell-cell communication lists:
1. Gria1 (Glutamate receptor 1): listed by CellChatDB v2; Glutamate signalling; non-protein signaling; PMID 24155668, 14612154
2. Gria2 (Glutamate receptor 2): listed by CellChatDB v2; Glutamate signalling; non-protein signaling; PMID 24155668, 14612154
3. Gria3 (Glutamate receptor 3): listed by CellChatDB v2; Glutamate signalling; non-protein signaling; PMID 24155668, 14612154
4. Gria4 (Glutamate receptor 4): listed by CellChatDB v2; Glutamate signalling; non-protein signaling; PMID 24155668, 14612154
5. Grik1 (Glutamate receptor ionotropic, kainate 1): listed by CellChatDB v2; Glutamate signalling; non-protein signaling; PMID 24155668, 14612154
6. Grik1+Grik4: listed by CellChatDB v2; Glutamate signalling; non-protein signaling; PMID 24155668, 31776169, 32594024
7. Grik1+Grik5: listed by CellChatDB v2; Glutamate signalling; non-protein signaling; PMID 24155668, 31776169, 32594024
8. Grik2 (Glutamate receptor ionotropic, kainate 2): listed by CellChatDB v2; Glutamate signalling; non-protein signaling; PMID 24155668, 14612154
9. Grik2+Grik4: listed by CellChatDB v2; Glutamate signalling; non-protein signaling; PMID 24155668, 31776169, 32594024
10. Grik2+Grik5: listed by CellChatDB v2; Glutamate signalling; non-protein signaling; PMID 24155668, 31776169, 32594024
11. Grik3 (Glutamate receptor ionotropic, kainate 3): listed by CellChatDB v2; Glutamate signalling; non-protein signaling; PMID 24155668, 14612154
12. Grik3+Grik4: listed by CellChatDB v2; Glutamate signalling; non-protein signaling; PMID 24155668, 31776169, 32594024
13. Grik3+Grik5: listed by CellChatDB v2; Glutamate signalling; non-protein signaling; PMID 24155668, 31776169, 32594024
14. Grin1+Grin2a: listed by CellChatDB v2; Glutamate signalling; non-protein signaling; PMID 24155668, 31776169, 32594024
15. Grin1+Grin2b: listed by CellChatDB v2; Glutamate signalling; non-protein signaling; PMID 24155668, 31776169, 32594024
16. Grin1+Grin2c: listed by CellChatDB v2; Glutamate signalling; non-protein signaling; PMID 24155668, 31776169, 32594024
17. Grin1+Grin2d: listed by CellChatDB v2; Glutamate signalling; non-protein signaling; PMID 24155668, 31776169, 32594024
18. Grm1 (Metabotropic glutamate receptor 1): listed by CellChatDB v2; Glutamate signalling; non-protein signaling; PMID 24155668, 14612154
19. Grm2 (Metabotropic glutamate receptor 2): listed by CellChatDB v2; Glutamate signalling; non-protein signaling; PMID 24155668, 14612154
20. Grm3 (Metabotropic glutamate receptor 3): listed by CellChatDB v2; Glutamate signalling; non-protein signaling; PMID 24155668, 14612154
21. Grm4 (Metabotropic glutamate receptor 4): listed by CellChatDB v2; Glutamate signalling; non-protein signaling; PMID 24155668, 14612154
22. Grm5 (Metabotropic glutamate receptor 5): listed by CellChatDB v2; Glutamate signalling; non-protein signaling; PMID 24155668, 14612154
23. Grm6 (Metabotropic glutamate receptor 6): listed by CellChatDB v2; Glutamate signalling; non-protein signaling; PMID 24155668, 14612154
24. Grm7 (Metabotropic glutamate receptor 7): listed by CellChatDB v2; Glutamate signalling; non-protein signaling; PMID 24155668, 14612154
25. Grm8 (Metabotropic glutamate receptor 8): listed by CellChatDB v2; Glutamate signalling; non-protein signaling; PMID 24155668, 14612154